TPO: pathway-derived functional interactions
Reactome functional interaction network. Organism: Homo sapiens.

TPO is acted on by [activation] CGA, TSHB.
TPO is acted on by [expression control] CREB1, PAX8, TFAP2A.